Relations of Homo sapiens PLCG1 in PhosphoSitePlus, through Pathway Commons

PLCG1 has its phosphorylation controlled by ABL1 [PMID 8657103, 12601080, 12652307, 15316024, 15592455, 15951569 and 27 more]; AKT1 [PMID 1370476, 16525023, 19651622, 20068231, 20736484, 21406692 and 16 more]; EGFR [PMID 1730638, 7926042, 8657103, 11839772, 12029091, 12601080 and 98 more]; FGFR1 [PMID 8050374, 8657103, 9052794, 11839772, 12029091, 12601080 and 88 more]; ITK [PMID 8657103, 9233604, 9647226, 10586033, 11048639, 11752630 and 93 more]; NTRK1 [PMID 1831195, 7510697, 7657612, 8106527, 8155326, 8226808 and 104 more]; PDGFRB [PMID 8657103, 10579907, 11839772, 12029091, 12601080, 12730118 and 88 more]; PRKACA [PMID 1370476, 16525023, 19651622, 20068231, 20736484, 21406692 and 16 more]; PRKCA [PMID 1370476, 16525023, 19651622, 20068231, 20736484, 21406692 and 16 more]; RET [PMID 8657103, 11839772, 12029091, 12601080, 12730118, 12952950 and 86 more]; SYK [PMID 1708307, 8657103, 9697839, 11507089, 11839772, 12029091 and 99 more].
PLCG1 has its state changed by EGFR [PMID 1374684, 1381348, 1656221, 1672440, 1689311, 1730638 and 249 more]; FGFR1 [PMID 1374684, 1381348, 1656221, 2466336, 2833705, 7517665 and 234 more]; NTRK1 [PMID 1831195, 7510697, 7657612, 8106527, 8155326, 8226808 and 104 more]; PDGFRB [PMID 1374684, 1381348, 1656221, 2466336, 2472219, 2833705 and 236 more]; SYK [PMID 1374684, 1381348, 1656221, 1708307, 2466336, 2833705 and 255 more].